Organism: not recorded

Reactions catalysed
Uridine 5'-monophosphate + Adenosine triphosphate => Uridine 5'-diphosphate + Adenosine diphosphate
CDP + Adenosine diphosphate <=> Cytidine monophosphate + Adenosine triphosphate
dCMP + Adenosine triphosphate => dCDP + Adenosine diphosphate

Enzyme or complex: UMP-CMP kinase 2, mitochondrial (Cytidine/uridine monophosphate kinase 2, Cmpk2, UniProt D3ZC63)